GP1BA
Organism: Homo sapiens
Protein name: Platelet glycoprotein Ib alpha chain

Ligands in cell-cell communication lists:
1. F2 (Prothrombin): listed by Baccin 2019 (via LIANA), CellTalkDB, Cellinker (via LIANA), ConnectomeDB2025, EMBRACE (via LIANA), LRdb, NicheNet v1, NicheNet v2, OmniPath ligrecextra, Ramilowski 2015, connectomeDB2020, iTALK; secreted ligand; literature supported; predicted; PMID 2933256, 11024046, 21555542, 12855811, 17145710, 12855810, 24316004
2. VWF (von Willebrand factor): listed by Baccin 2019 (via LIANA), CellTalkDB, Cellinker (via LIANA), ConnectomeDB2025, EMBRACE (via LIANA), LRdb, NicheNet v1, NicheNet v2, OmniPath ligrecextra, Ramilowski 2015, connectomeDB2020, iTALK; secreted ligand; literature supported; stimulation; PMID 12183630, 12087105, 6336654, 15039442, 2690940, 7690774, 19286885, 24391089, 15665869, 17145710
3. KNG1 (Kininogen-1): listed by CellTalkDB, ConnectomeDB2025, LIANA consensus, LRdb, NicheNet v1, NicheNet v2, OmniPath ligrecextra, Ramilowski 2015, connectomeDB2020, iTALK; secreted ligand; literature supported; predicted; PMID 9269768
4. F11 (Coagulation factor XI): listed by Baccin 2019 (via LIANA), CellTalkDB, Cellinker (via LIANA), LRdb, NicheNet v2, OmniPath ligrecextra, Ramilowski 2015, connectomeDB2020, iTALK; secreted ligand; literature supported; PMID 11696542, 19286885
5. F12 (Coagulation factor XII): listed by Baccin 2019 (via LIANA), CellTalkDB, Cellinker (via LIANA), LRdb, NicheNet v2, OmniPath ligrecextra, Ramilowski 2015, connectomeDB2020, iTALK; secreted ligand; literature supported; PMID 10801853, 19286885, 16189514, 25241761
6. CTSG (Cathepsin G): listed by NicheNet v1; predicted
7. F9 (Coagulation factor IX): listed by NicheNet v1; predicted
8. ITGAM (Integrin alpha-M): listed by NicheNet v1; predicted
9. SELP (P-selectin): listed by NicheNet v1; predicted
10. THBS1 (Thrombospondin-1): listed by Cellinker (via LIANA)